MNXR201955: reaction in the MetaNetX namespace

Reaction: PMF (MNXM01) [side 1] + ATP (MNXM3) [side 2] + ADP (MNXM40333) [side 1] + Mg(2+) (MNXM653) [side 2] = PMF (MNXM01) [side 2] + ATP (MNXM3) [side 1] + ADP (MNXM40333) [side 2] + Mg(2+) (MNXM653) [side 1]
Mass and charge balanced. Transport between compartments.
Compounds:
- PMF (MNXM01; mnx:PMF), H, charge 1, SMILES [H+]
- ATP (MNXM3; chebi:30616), C10H12N5O13P3, charge -4, SMILES NC1=NC=NC2=C1N=CN2[C@@H]1O[C@H](COP(=O)([O-])OP(=O)([O-])OP(=O)([O-])[O-])[C@@H](O)[C@H]1O
- ADP (MNXM40333; chebi:456216), C10H12N5O10P2, charge -3, SMILES NC1=NC=NC2=C1N=CN2[C@@H]1O[C@H](COP(=O)([O-])OP(=O)([O-])[O-])[C@@H](O)[C@H]1O
- Mg(2+) (MNXM653; chebi:18420), Mg, charge 2, SMILES [Mg+2]

The same reaction in each source database:
- Rhea 73659: Mg(2+)(in) + ADP(out) + ATP(in) + H(+)(out) = Mg(2+)(out) + ADP(in) + ATP(out) + H(+)(in)
